2-oxoisovalerate dehydrogenase (beta subunit) branched-chain alpha-keto acid decarboxylase; 3-methyl-2-oxobutanoate dehydrogenase (bkdA2, PA2248)

Organism: Pseudomonas aeruginosa PAO1
Location: Cytoplasmic
General function: cellular amino acid metabolic process, oxoacid metabolic process, metabolic process
Specific function: catalytic activity

Gene Ontology:
Function: catalytic activity
Process: cellular amino acid metabolic process; oxoacid metabolic process; metabolic process